Organism: Anaeromyxobacter sp. (strain K)

Sub-pathway: L-tryptophan from chorismate
Step 2 of 5: Anthranilate phosphoribosyltransferase, gene trpD (AnaeK_4170), UniProt B4UHD1, EC 2.4.2.18
  N-(5-phospho-beta-D-ribosyl)anthranilate + diphosphate = 5-phospho-alpha-D-ribose 1-diphosphate + anthranilate [RHEA:11768]
  Cofactors: Mg(2+)
  Function: Catalyzes the transfer of the phosphoribosyl group of 5-phosphorylribose-1-pyrophosphate (PRPP) to anthranilate to yield N-(5'-phosphoribosyl)-anthranilate (PRA).
  Evidence for the pathway: by sequence model

Pathway: L-tryptophan biosynthesis (amino-acid biosynthesis) in Anaeromyxobacter sp. (strain K).
